REP-RGGT-Rab complex
Homo sapiens, CORUM

Functions: regulation of protein geranylgeranylation
Purification: cosedimentation through density gradient; pull down
Reference: PMID 18532927

Subunits (3):
- CHM (CHM Rab escort protein): Rab proteins geranylgeranyltransferase component A 1
- RAB3A (RAB3A, member RAS oncogene family): Ras-related protein Rab-3A
- RABGGTA (Rab geranylgeranyltransferase subunit alpha): Geranylgeranyl transferase type-2 subunit alpha
